Regulon: T-box(Leu) regulon
Species: Staphylococcus haemolyticus JCSC1435
Database: RegPrecise 3
Biological process: Amino acid metabolism
Effector: Leu-tRNA
Regulator family: RF00230
Regulog: T-box(Leu) - Staphylococcaceae
Regulator type: RNA regulatory element
Size: 1 genes in 1 operons
Method: comparative genomics reconstruction; positions are relative to the first gene's start codon

Regulated operons:
- leuS. Element: ATATTAAAATGTATT... at -231 (score 93.1). Genes: leuS (SH1163): Leucyl-tRNA synthetase (EC 6.1.1.4).
